D-sorbitol + NADP(+) = D-glucose + NADPH + H(+)
Rhea reaction RHEA:59924

Left side:
- D-sorbitol [D-glucitol]: CHEBI:17924; formula C6H14O6, charge 0; SMILES OC[C@@H](O)[C@@H](O)[C@H](O)[C@@H](O)CO
- NADP(+) [NADP(3−)]: CHEBI:58349; formula C21H25N7O17P3, charge -3; SMILES NC(=O)c1ccc[n+]([C@@H]2O[C@H](COP(=O)([O-])OP(=O)([O-])OC[C@H]3O[C@@H](n4cnc5c(N)ncnc54)[C@H](OP(=O)([O-])[O-])[C@@H]3O)[C@@H](O)[C@H]2O)c1
Right side:
- D-glucose [D-glucopyranose]: CHEBI:4167; formula C6H12O6, charge 0; SMILES OC[C@H]1OC(O)[C@H](O)[C@@H](O)[C@@H]1O
- NADPH [NADPH(4−)]: CHEBI:57783; formula C21H26N7O17P3, charge -4; SMILES NC(=O)C1=CN([C@@H]2O[C@H](COP(=O)([O-])OP(=O)([O-])OC[C@H]3O[C@@H](n4cnc5c(N)ncnc54)[C@H](OP(=O)([O-])[O-])[C@@H]3O)[C@@H](O)[C@H]2O)C=CC1
- H(+) [hydron]: CHEBI:15378; formula H, charge 1; SMILES [H+]
Reaction SMILES (left to right): OC[C@@H](O)[C@@H](O)[C@H](O)[C@@H](O)CO.NC(=O)C1=CC=C[N+]([C@@H]2O[C@H](COP(=O)([O-])OP(=O)([O-])OC[C@H]3O[C@@H](N4C=NC5=C4N=CN=C5N)[C@H](OP(=O)([O-])[O-])[C@@H]3O)[C@@H](O)[C@H]2O)=C1>>OC[C@H]1OC(O)[C@H](O)[C@@H](O)[C@@H]1O.NC(=O)C1=CN([C@@H]2O[C@H](COP(=O)([O-])OP(=O)([O-])OC[C@H]3O[C@@H](N4C=NC5=C4N=CN=C5N)[C@H](OP(=O)([O-])[O-])[C@@H]3O)[C@@H](O)[C@H]2O)C=CC1.[H+]
Status: approved, chemically balanced.
Gene Ontology function: GO:0004032 aldose reductase (NADPH) activity
Cross-references: Reactome R-HSA-5652172.6; KEGG R01787
Specific form of: an alditol + NADP(+) = an aldose + NADPH + H(+) (RHEA:12789)

Enzymes curated in Swiss-Prot (6 proteins, 6 organisms):
- Homo sapiens (Human): AKR1B1, Aldo-keto reductase family 1 member B1 (P15121; physiological direction right-to-left; experimental; PMID:1936586, PMID:4402695)
- Bos taurus (Bovine): AKR1B1, Aldo-keto reductase family 1 member B1 (P16116; physiological direction right-to-left; by similarity)
- Mus musculus (Mouse): Akr1b1, Aldo-keto reductase family 1 member B1 (P45376; physiological direction right-to-left; by similarity)
- Oryctolagus cuniculus (Rabbit): AKR1B1, Aldo-keto reductase family 1 member B1 (P15122; physiological direction right-to-left; by similarity)
- Rattus norvegicus (Rat): Akr1b1, Aldo-keto reductase family 1 member B1 (P07943; physiological direction right-to-left; by similarity)
- Sus scrofa (Pig): AKR1B1, Aldo-keto reductase family 1 member B1 (P80276; physiological direction right-to-left; by similarity)

Literature: PMID:6782033, PMID:1936586, PMID:4402695
